Pathway figure: Metabolic pathway of protopanaxadiol ginsenosides in ginseng by intestinal microbiota
Paper: Bioactivity Enhancement of Herbal Supplements by Intestinal Microbiota Focusing on the Ginsenosides. Huai-You Wang, et al. Am J Chin Med. ;39(6):1103-1115. PMC3349338, F1
Possible Mus musculus genes, matched automatically to the figure's text: oh, H20, F2

Caption: Metabolic pathway of protopanaxadiol ginsenosides in ginseng by intestinal microbiota. “→” denotes major pathways; “⇢” denotes additional pathways.
